MNXR105138: Uroporphyrinogen III oxidase

Reaction: uroporphyrinogen III + NADP(+) = NADPH + Uroporphyrin III
Not balanced or not checked.
Compounds:
- uroporphyrinogen III (MNXM414; chebi:57308), C40H36N4O16, charge -8, SMILES O=C([O-])CCC1=C2CC3=C(CCC(=O)[O-])C(CC(=O)[O-])=C(CC4=C(CC(=O)[O-])C(CCC(=O)[O-])=C(CC5=C(CC(=O)[O-])C(CCC(=O)[O-])=C(CC(=C1CC(=O)[O-])N2)N5)N4)N3
- NADP(+) (MNXM5; chebi:58349), C21H25N7O17P3, charge -3, SMILES NC(=O)C1=CC=C[N+]([C@@H]2O[C@H](COP(=O)([O-])OP(=O)([O-])OC[C@H]3O[C@@H](N4C=NC5=C4N=CN=C5N)[C@H](OP(=O)([O-])[O-])[C@@H]3O)[C@@H](O)[C@H]2O)=C1
- NADPH (MNXM738702; chebi:57783), C21H26N7O17P3, charge -4, SMILES NC(=O)C1=CN([C@@H]2O[C@H](COP(=O)([O-])OP(=O)([O-])OC[C@H]3O[C@@H](N4C=NC5=C4N=CN=C5N)[C@H](OP(=O)([O-])[O-])[C@@H]3O)[C@@H](O)[C@H]2O)C=CC1
- Uroporphyrin III (MNXM739179; biggM:upp3)

The same reaction in each source database:
- BiGG UPP3O (Uroporphyrinogen III oxidase): 5 H+ + Nicotinamide adenine dinucleotide phosphate - reduced + Uroporphyrin III = Nicotinamide adenine dinucleotide phosphate + Uroporphyrinogen III
